Thermodynamics of the reactions of GTP cyclohydrolase I (EC 3.5.4.16), NIST TECRDB

GTP(aq) + H2O(l) = ((2R,3S,4R,5R)-5-(2-amino-5-formamido-6-oxo-3,6-dihydropyrimidin-4-ylamino)-3,4-dihydroxytetrahydrofuran-2-yl)methyl tetrahydrogen triphosphate(aq)
  99BRA/FIS Method: spectrophotometry and NMR.
  - K' 0.1, T 303.15 K, pH 7, rating B